MNXR171238: reaction in the MetaNetX namespace

Reaction: 4alpha-carboxy-stigmasta-7,24(24(1))-dien-3beta-ol (MNXM10250) + 2 Fe(III)-[cytochrome b5] (MNXM1090126) + H2O (WATER) = 4alpha-formyl-stigmasta-7,24(24(1))-dien-3beta-ol (MNXM10257) + 2 Fe(II)-[cytochrome b5] (MNXM1090125) + O2 (MNXM735438)
Not balanced or not checked.
Compounds:
- 4alpha-carboxy-stigmasta-7,24(24(1))-dien-3beta-ol (MNXM10250; chebi:142919), C30H47O3, charge -1, SMILES C/C=C(/CC[C@@H](C)[C@H]1CC[C@H]2C3=CC[C@H]4[C@H](C(=O)[O-])[C@@H](O)CC[C@]4(C)[C@H]3CC[C@]12C)C(C)C
- Fe(III)-[cytochrome b5] (MNXM1090126; rheaG:10439)
- H2O (WATER; mnx:WATER), H2O, charge 0, SMILES [H]O[H]
- 4alpha-formyl-stigmasta-7,24(24(1))-dien-3beta-ol (MNXM10257; chebi:142929), C30H48O2, charge 0, SMILES C/C=C(/CC[C@@H](C)[C@H]1CC[C@H]2C3=CC[C@H]4[C@H](C=O)[C@@H](O)CC[C@]4(C)[C@H]3CC[C@]12C)C(C)C
- Fe(II)-[cytochrome b5] (MNXM1090125; rheaG:10438)
- O2 (MNXM735438; chebi:15379), O2, charge 0, SMILES O=O

The same reaction in each source database:
- Rhea 59040: 4alpha-formyl-stigmasta-7,24(24(1))-dien-3beta-ol + 2 Fe(II)-[cytochrome b5] + O2 + H(+) = 4alpha-carboxy-stigmasta-7,24(24(1))-dien-3beta-ol + 2 Fe(III)-[cytochrome b5] + H2O
